# SHARPIN
Organism: Homo sapiens
Identifier: Q9H0F6
Protein name: Sharpin

Regulation collected from pathway and interaction resources:
MAPK3 (Mitogen-activated protein kinase 3) acts on SHARPIN [PhosphoSite; PMID 33392484]
Signalling regulators without a cited paper, each acts on SHARPIN: MAPK1 [PhosphoSite]
Phosphorylation at Ser165 by MAPK3 [PhosphoSite]; MAPK1 [PhosphoSite]
Binding partners, no direction known: IKBKG [HINT, InnateDB, IntAct; PMID 21455180, 21709223, 23032186, 23986494, 30561431]; ITGA2 [Adhesome, IntAct, Lit-BM-17; PMID 21947080]; ITGA5 [Adhesome, HINT, IntAct, Lit-BM-17; PMID 21947080, 26600301]; ITGAL [HINT, Lit-BM-17; PMID 24210817, 26600301]; RBCK1 [HINT, InnateDB, IntAct; PMID 21455180, 21455181, 23032186, 28978479, 30561431, 33961781, 34965468, 21709223]; RNF31 [DIP, HINT, IntAct, Lit-BM-17; PMID 21455180, 21455181, 22158122, 24141947, 22791023, 23032186, 23104095, 26600301, 28978479, 30561431, 33961781, 34755089, 34965468, 23746843, 24726327, 26670046]; SHANK1 [HINT, HPRD, Lit-BM-17; PMID 11178875, 12753155]; SHARPIN [HINT, HPRD; PMID 22549881, 28978479, 30561431, 11178875]; UBA52 [DIP, HINT; PMID 21455181, 22158122]; UBC [DIP, HINT; PMID 21455181, 22158122, 28190767, 29694895]

Intercellular roles and location: intracellular, intracellular intercellular related